Therapeutic pathway in advanced COPD
Lung volume reduction surgery or bronchoscopic lung volume reduction: is there an algorithm for allocation?. Matthew Gordon, et al. J Thorac Dis. 2018 Aug;10(Suppl 23):S2816-S2823. PMC6129811, F1

Therapeutic pathway in advanced COPD. Adapted from 2017 report of Global Initiative for Chronic Obstructive Lung Disease (GOLD) (). COPD, chronic obstructive pulmonary disease; LAMA, long acting muscarinic antagonists; LABA, long acting beta agonists; ICS, inhaled corticosteroids.
